# T-box(Trp) regulon

Organism: Paenibacillus sp. JDR-2
Source: RegPrecise 3
Regulator type: RNA regulatory element
Size: 2 genes in 2 operons
Method: comparative genomics reconstruction; positions are relative to the first gene's start codon

Regulated operons:
- trpS. Element: ACGAAATGCGATGAA... at -339 (score 89.3). Genes: trpS (Pjdr2_4883): Tryptophanyl-tRNA synthetase (EC 6.1.1.2).
- trpS. Element: AACTTGCGATGATGA... at -311 (score 124.9). Genes: trpS (Pjdr2_1924): Tryptophanyl-tRNA synthetase (EC 6.1.1.2).

Biological process: Amino acid metabolism
Effector: Trp-tRNA
Regulator family: RF00230
Regulog: T-box(Trp) - Bacillales
